Mettl22: innate immunity interactions
Curated in InnateDB. Organism: Mus musculus.

- Complex of 291 interactors (physical association; G3bp1 rna, Mug1 rna, Sepsecs rna, Kif24 rna, Rtn3 rna, Tmem210 rna, Bpifb5 rna, Bcas1 rna, Mamld1 rna, 4933411K16Rik rna, Mfge8 rna, Tead3 rna, Cope rna, P4htm rna, Dnttip1 rna, Rab11fip2 rna, Dnajc10 rna, Src rna, Fbxo28 rna, Fstl4 rna, Mrpl15 rna, Zc3h10 rna, Mob3b rna, Mt4 rna, Bdkrb1 rna, Hmox1 rna, 6030452D12Rik rna, Ubr3 rna, Ikbke rna, Ctnna1 rna, Dcaf7 rna, Kndc1 rna, Camk1g rna, Dcaf5 rna, Hira rna, Ranbp2 rna, Kpnb1 rna, Mink1 rna, BC025446 rna, 1700019G17Rik rna, Ddx17 rna, Taar9 rna, Pgf rna, Mapk8ip2 rna, Rps2 rna, Slc25a4 rna, Chid1 rna, Slc25a1 rna, Pycrl rna, Tmprss3 rna, Gm6460 rna, Draxin rna, Tnxb rna, Fus rna, Rangap1 rna, Stk17b rna, Gtpbp6 rna, Fgfr4 rna, Miox rna, 2310061C15Rik rna, Tnrc6c rna, Nlrc5 rna, Epn1 rna, Dlst rna, Neu1 rna, Asb13 rna, Rere rna, Luc7l2 rna, Srsf1 rna, Ccnc rna, Ebf4 rna, Chd4 rna, Mknk2 rna, Hadh rna, Scarf2 rna, 2310036O22Rik rna, Acsf2 rna, Cxcr4 rna, Ddi2 rna, Mtch2 rna, Zfp692 rna, Ifngr2 rna, March6 rna, Rundc3a rna, Snhg3 rna, Kpna2 rna, Sox15 rna, BC005537 rna, Hdac10 rna, Pcsk7 rna, Npm3 rna, Pfkl rna, Gabarap rna, Serpina10 rna, Ddx51 rna, Sdk2 rna, Csnk1g2 rna, Pi4ka rna, Rnf115 rna, Sumo3 rna, Gnpat rna, Masp2 rna, Tbrg4 rna, Vamp2 rna, Sdf2l1 rna, Alg9 rna, Cth rna, Parvg rna, Tssk5 rna, Sh3rf1 rna, Zranb2 rna, Sec24c rna, Recql5 rna, Psmd6 rna, Parl rna, Rsl24d1 rna, Rnf5 rna, Mdn1 rna, Rab4b rna, Rexo1 rna, Thumpd3 rna, Atp13a2 rna, Pou2af1 rna, Timm23 rna, Chd3 rna, Tmbim6 rna, Ifrd2 rna, Srsf5 rna, Gnas rna, Smg5 rna, Hnrnpab rna, Mal rna, Pex19 rna, Srpr rna, Rnf4 rna, Olfr1163 rna, Traf2 rna, Bap1 rna, Aspa rna, Shisa5 rna, Acaca rna, Ddx50 rna, Olfr684 rna, Rbx1 rna, Coq6 rna, Dtnb rna, Eif4g1 rna, Morc2a rna, Opn5 rna, Anapc2 rna, Lrrc33 rna, Rabggtb rna, Pdia6 rna, Tcf3 rna, Glt8d1 rna, Wdr61 rna, Inhbb rna, Adnp2 rna, Ilf3 rna, Ubp1 rna, Ranbp3 rna, R3hdm1 rna, Mcm7 rna, Xrn2 rna, Hiat1 rna, Mcm4 rna, Pa2g4 rna, P2rx4 rna, Dand5 rna, Slc29a1 rna, Elovl1 rna, Ccna2 rna, Rbm38 rna, Dtymk rna, Appbp2 rna, ORF61 rna, Mef2d rna, Mkrn1 rna, Tkt rna, Ddx49 rna, Dgkz rna, Amy1 rna, Nat10 rna, Ankzf1 rna, Cabin1 rna, Ptp4a2 rna, Lactb2 rna, Pml rna, Imp3 rna, Polr2d rna, Bst2 rna, Emd rna, 2010204K13Rik rna, D4Wsu53e rna, Lrrc71 rna, Rcl1 rna, Arhgap23 rna, Ahcy rna, Bhlhe40 rna, Cyb5r1 rna, Bag3 rna, Ivns1abp rna, Lphn1 rna, Ak2 rna, Spcs3 rna, Tug1 rna, Nedd8 rna, B4galt1 rna, Pitpnm2 rna, 2410001C21Rik rna, Actc1 rna, Rasal1 rna, Rnf123 rna, TDPOZ1 rna, 1300001I01Rik rna, Xrcc6bp1 rna, Rer1 rna, Cyb5b rna, Pcnp rna, Stmn1 rna, Nup62 rna, Gna11 rna, Ncapd2 rna, Dpp7 rna, Vipas39 rna, Arfgap1 rna, Cd72 rna, Mll2 rna, Klhdc2 rna, Mll3 rna, Rmnd1 rna, 2810008D09Rik rna, Wdr77 rna, Slc35c2 rna, Tlk2 rna, Pdcd6 rna, Irf3 rna, Rgl2 rna, Rrnad1 rna, Clk1 rna, BC005624 rna, Zcchc17 rna, Fermt3 rna, Dync1li1 rna, Ing4 rna, Ace rna, Mettl22 rna, Tef rna, Dnaja3 rna, Pafah1b3 rna, Pdcd11 rna, Atp2a1 rna, Sall1 rna, Ctsa rna, Atg4d rna, Rbm6 rna, Slc25a12 rna, Psmb7 rna, Dctn2 rna, Ino80 rna, Chtop rna, Fbxl3 rna, Bmi1 rna, Csnk1d rna, Arl1 rna, Clcn4-2 rna, Tuba3a rna, Oxct1 rna, Trim25 rna, Tbc1d23 rna, Pnp rna, Mbtd1 rna, Trim11 rna, Akt3 rna, Kif1c rna, Prpsap1 rna, Smap2 rna, Larp1 rna, Olfr456 rna, Supt4h1 rna, Spata2 rna, Uhrf1bp1l rna, Sae1 rna). rna immunoprecipitation, B cell, spleen, PMID 23553835